1-Methyluric acid (cpd15075) in ModelSEED biochemistry

formula C6H6N4O3, charge 0, mass 182.0; SMILES Cn1c(=O)[nH]c2[nH]c(=O)[nH]c2c1=O; InChIKey QFDRTQONISXGJA-UHFFFAOYSA-N

Synonyms: 1-methyl-7,9-dihydro-1h-purine-2,6,8(3h)-trione; 1-methylurate

KEGG C16359; MetaCyc CPD-14119

Formed in:
- H2O + O2 + 1-Methylxanthine => H2O2 + 1-Methyluric acid (rxn07732, EC 1.17.3.2)
- 1-Methylxanthine => 1-Methyluric acid (rxn23397)